# C5a anaphylatoxin chemotactic receptor (gene C5AR1, UniProt P21730, HMDBP07483, locus 19q13.3-q13.4); also called C5a-R, C5aR, CD88 antigen

Organism: Homo sapiens
Location: Cell membrane; Multi-pass membrane protein
General function: Involved in G-protein coupled receptor protein signaling pathway
Specific function: Receptor for the chemotactic and inflammatory peptide anaphylatoxin C5a. This receptor stimulates chemotaxis, granule enzyme release and superoxide anion production
Domains: 7tm_1 (PF00001)

## Associated metabolites
Calcium

## Gene Ontology
Component: cell part; integral to membrane; intrinsic to membrane; membrane part
Function: anaphylatoxin receptor activity; c5a anaphylatoxin receptor activity; peptide receptor activity, g-protein coupled; peptide receptor activity; receptor activity; molecular transducer activity; signal transducer activity
Process: chemotaxis; response to chemical stimulus; signaling; response to stimulus; g-protein coupled receptor protein signaling pathway; cell surface receptor linked signaling pathway; signaling pathway

## References
PMID 15489334, PMID 15057824, PMID 2007135, PMID 1847994, PMID 8383526, PMID 7642584, PMID 11342590